Published model iCR744: Pyrimidine catabolism
Organism: an organism that the file does not name
2 reactions and 2 genes.
The model file names no subsystems; reactions are grouped by the subsystem or pathway that their identifiers have in BiGG, VMH, KEGG or MetaCyc, so a group may be only a fragment of its pathway.

reaction | equation | compartment | EC | gene rule | PMID
5-Methylcytosine aminohydrolase | 5mcsn + h2o + h ⇌ nh4 + thym | cytoplasm | - | Rfer_2286 | -
pyrimidine-nucleoside phosphorylase (cytosine) | csn + r1p ⇌ cytd + pi | cytoplasm | - | Rfer_2241 | -

Genes: Rfer_2286, Rfer_2241